PathWhiz spontaneous reactions

Selenocysteine => Selenocystine
Selenite => Selenic acid
L-Glutamic γ-semialdehyde <=> 1-Pyrroline-5-carboxylic acid
Pyrroline hydroxycarboxylic acid <=> L-4-Hydroxyglutamate semialdehyde
5-Acetylamino-6-formylamino-3-methyluracil => 5-Acetylamino-6-amino-3-methyluracil
Adefovir Dipivoxil => Adefovir
3-Sulfinylpyruvic acid + Water => Pyruvic acid + Sulfite
5-Amino-2-oxopentanoic acid + Urea <=> 2-Oxoarginine + Water
5-Amino-2-oxopentanoic acid <=> 1-Pyrroline-2-carboxylic acid + Water
Acetoacetic acid => Acetone + Carbon dioxide
(S)-2,3,4,5-Tetrahydropiperidine-2-carboxylate + Water <=> Allysine
Quinone + 6,7-Dimethyl-8-(1-D-ribityl)lumazine => 7-Hydroxy-6-methyl-8-ribityl lumazine + Hydroquinone
3-Hexaprenyl-4-hydroxybenzoic acid => 3-Hexaprenyl-4,5-Dihydroxybenzoic acid
3-Hexaprenyl-4-hydroxy-5-methoxybenzoic acid => 2-Hexaprenyl-6-methoxyphenol
L-Cysteine => Cysteamine + Carbon dioxide
3-Sulfinoalanine => Cysteic acid
20-Hydroxy-leukotriene B4 => 20-Carboxy-leukotriene B4
Leukotriene B4 => 12-Keto-leukotriene B4
5,6-Epoxytetraene => Leukotriene A4
15(S)-HPETE => 5,6-Epoxytetraene
δ-12-Prostaglandin J2 => 15-Deoxy-d-12,14-PGJ2
6-Keto-prostaglandin F1a => 6-Ketoprostaglandin E1
5-HETE => 5-KETE
Prostaglandin J2 => δ-12-Prostaglandin J2
Prostaglandin I2 => 6-Keto-prostaglandin F1a
Prostaglandin D2 => Prostaglandin J2
Prostaglandin E2 => Prostaglandin A2
Prostaglandin A2 => Prostaglandin-c2
Thromboxane A2 => Thromboxane B2
Prostaglandin-c2 => Prostaglandin B2
Thromboxane B2 => 11-Dehydro-thromboxane B2
8(S)-HPETE => 8-HETE
12(R)-HPETE => 12(R)-HETE
Arachidonic acid => 8-Isoprostane
8-Isoprostane => 2,3-Dinor-8iso prostaglandin F1α
8-Isoprostane => 2,3-Dinor-8iso prostaglandin F2α
12(S)-HPETE => 12-KETE
12(S)-HPETE => 12(S)-HETE
4a-Methylzymosterol => Zymosterol intermediate 2
7-Dehydrocholesterol => Vitamin D3
7-Dehydrocholesterol => 8-Dehydrocholesterol
Methylmalonic acid => Methylmalonyl-CoA
Corticosterone => 11b,21-Dihydroxy-5b-pregnane-3,20-dione
11-Dehydrocorticosterone => 21-Hydroxy-5b-pregnane-3,11,20-trione
1-Phosphatidyl-1D-myo-inositol 3-phosphate => Phosphatidylinositol-3,4,5-trisphosphate
cAMP + Rap guanine nucleotide exchange factor 2 => Rap guanine nucleotide exchange factor 2 with cAMP
Adenylate cyclase type 2 + Guanine nucleotide-binding protein alpha => Adenylate cyclase bound to G(s) subunit alpha
High affinity immunoglobulin epsilon receptor + Tyrosine-protein kinase Lyn => Tyrosine-protein kinase BTK + Tyrosine-protein kinase Fyn
High affinity immunoglobulin epsilon receptor + Tyrosine-protein kinase SYK => GRB2-associated-binding protein 2 + 1-phosphatidylinositol 4,5-bisphosphate phosphodiesterase gamma-1 + Phosphatidylinositol 3-kinase + Lymphocyte cytosolic protein 2 + Guanine nucleotide exchange factor VAV3 + Linker for activation of T-cells family member 1
Tyrosine-protein kinase BTK + Phosphatidylinositol-3,4,5-trisphosphate => 1-phosphatidylinositol 4,5-bisphosphate phosphodiesterase gamma-1 + Phosphatidylinositol-3,4,5-trisphosphate
Tyrosine-protein kinase Fyn => GRB2-associated-binding protein 2
GRB2-associated-binding protein 2 => Phosphatidylinositol 3-kinase
Lymphocyte cytosolic protein 2 => Guanine nucleotide exchange factor VAV3 + 1-phosphatidylinositol 4,5-bisphosphate phosphodiesterase gamma-1
Guanine nucleotide exchange factor VAV3 => Ras-related C3 botulinum toxin substrate 1
Phosphatidylinositol 3-kinase => 1-phosphatidylinositol 4,5-bisphosphate phosphodiesterase gamma-1 + [Pyruvate dehydrogenase [lipoamide]] kinase isozyme 1, mitochondrial + Ras-related C3 botulinum toxin substrate 1
1-phosphatidylinositol 4,5-bisphosphate phosphodiesterase gamma-1 => Inositol 1,4,5-trisphosphate + Mono- and diglycerides
Mono- and diglycerides => Protein kinase C alpha type
[Pyruvate dehydrogenase [lipoamide]] kinase isozyme 1, mitochondrial => RAC-alpha serine/threonine-protein kinase
Ras-related C3 botulinum toxin substrate 1 => Dual specificity mitogen-activated protein kinase kinase 4 + Dual specificity mitogen-activated protein kinase kinase 7 + Dual specificity mitogen-activated protein kinase kinase 3 + Dual specificity mitogen-activated protein kinase kinase 6
Dual specificity mitogen-activated protein kinase kinase 4 + Dual specificity mitogen-activated protein kinase kinase 7 => Mitogen-activated protein kinase 8
Dual specificity mitogen-activated protein kinase kinase 3 + Dual specificity mitogen-activated protein kinase kinase 6 => Mitogen-activated protein kinase 14
Linker for activation of T-cells family member 1 => Growth factor receptor-bound protein 2
Growth factor receptor-bound protein 2 => Son of sevenless homolog 1
Son of sevenless homolog 1 => GTPase NRas + GTPase KRas + GTPase HRas
GTPase NRas + GTPase HRas + GTPase KRas => RAF proto-oncogene serine/threonine-protein kinase
RAF proto-oncogene serine/threonine-protein kinase => Dual specificity mitogen-activated protein kinase kinase
Dual specificity mitogen-activated protein kinase kinase => Mitogen-activated protein kinase 1
Mitogen-activated protein kinase 1 => Cytosolic phospholipase A2
Cytosolic phospholipase A2 => Arachidonic acid
Phosphatidylinositol 4,5-bisphosphate 3-kinase complex + GTPase HRas with GTP => Activated Phosphatidylinositol 4,5-bisphosphate 3-kinase complex
Phosphatidylinositol 4,5-bisphosphate 3-kinase + Insulin receptor substrate 1 with Phosphorylation + Insulin receptor substrate 2 with Phosphorylation => Phosphatidylinositol 4,5-bisphosphate 3-kinase complex
Insulin receptor substrate 1 with Phosphorylation + SHC-transforming protein 1 with phosphorylation + Growth factor receptor-bound protein 2 => GRB2-IRS-SHC complex
GRB2-IRS-SHC complex + Son of sevenless homolog 1 => GRB2-SOS-IRS-SHC complex
PIP3(16:0/16:0) + 3-phosphoinositide-dependent protein kinase 1 => [PIP3(16:0/16:0):3-phosphoinositide-dependent protein kinase 1]
GTPase HRas with GTP + RAF proto-oncogene serine/threonine-protein kinase => RAF proto-oncogene serine/threonine-protein kinase recruited by GTPase HRas
Selenohomocysteine => Selenomethionine
Temocapril => Temocaprilat
Roxatidine acetate => Histamine H2 receptor
Metiamide => Histamine H2 receptor
Dehydroascorbic acid => 2,3-Diketo-L-gulonate + Hydrogen Ion
dehydroascorbate (bicyclic form) => Hydrogen Ion + 2,3-Diketo-L-gulonate
Dehydroascorbic acid + Water => dehydroascorbate (bicyclic form)
Hydrogen peroxide + Hydrogen Ion + 2 Ascorbic acid => Dehydroascorbic acid + Ascorbic acid + 2 Water
1-Pyrroline-5-carboxylic acid + Water + Hydrogen Ion => L-Glutamic γ-semialdehyde
Synaptojanin-1 => Acetomenaphthone
2-Isopropyl-3-oxosuccinate + Hydrogen Ion => Carbon dioxide + Ketoleucine
2-Aminoacrylic acid => 2-iminopropanoate
2-iminopropanoate + Water + Hydrogen Ion => Ammonium + Pyruvic acid
 (2Z)-2-aminobut-2-enoate => 2-iminobutanoate
2-iminobutanoate + Water + Hydrogen Ion => Ammonium + 2-Ketobutyric acid
β-D-Glucose 6-phosphate => Glucose 6-phosphate
keto-L-rhamnulose => L-rhamnulofuranose
NAD + Water => 2 Hydrogen Ion + Adenosine monophosphate + β-nicotinamide D-ribonucleotide
β-nicotinamide D-ribonucleotide + Water => Hydrogen Ion + D-ribofuranose 5-phosphate 	 + Niacinamide
2 Glutathione + an oxidized glutaredoxin => Oxidized glutathione + a reduced glutaredoxin
D-glucopyranuronate => aldehydo-D-glucuronate
autoinducer 2 => (2R,4S)-2-methyl-2,4-dihydroxydihydrofuran-3-one
(2R,4S)-2-methyl-2,4-dihydroxydihydrofuran-3-one => Water + (2R,4S)-2-methyl-2,3,3,4-tetrahydroxytetrahydrofuran
Dihydroxyacetone phosphate + D-Erythrose 4-phosphate => Sedoheptulose 1,7-bisphosphate
NAD + Tetrahydrofolic acid + Glycine => Hydrogen Ion + NADH + 5,10-Methylene-THF
L-Serine + Oxoglutaric acid => Hydroxypyruvic acid + L-Glutamic acid
7-hydroxy-chlorophyll a + NADP + Water => Chlorophyll a + NADPH + Oxygen + Hydrogen Ion